Ehlers-Danlos syndrome, type 3 (disorder)
Organism: Homo sapiens
Source: DisGeNet, disease

Members (2):
- COL3A1, TNXB